# Dsg1c
Organism: Mus musculus
Protein name: Desmoglein-1-gamma

Ligands in cell-cell communication lists:
Dsc1 (Desmocollin-1): listed by CellChatDB v2; DESMOSOME signalling; cell-cell contact; PMID 27298358
Dsc2 (Desmocollin-2): listed by CellChatDB v2; DESMOSOME signalling; cell-cell contact; PMID 27298358